Reaction: GDP-4-dehydro-6-deoxy-D-mannose <=> GDP-4-keto-6-L-deoxygalactose
KEGG reaction R07059

Equation
GDP-4-dehydro-6-deoxy-D-mannose <=> GDP-4-keto-6-L-deoxygalactose

Compounds
  GDP-4-dehydro-6-deoxy-D-mannose (C01222, C16H23N5O15P2)
  GDP-4-keto-6-L-deoxygalactose (C14830, C16H23N5O15P2)

Substrate-product pairs
  GDP-4-dehydro-6-deoxy-D-mannose / GDP-4-keto-6-L-deoxygalactose (RC01531)

Enzymes
  GDP-L-fucose synthase (EC 1.1.1.271)

Comment
  epimerization by GDP-L-fucose synthase (see R05692), subsequently R07060
  Ref.: 1. J Bacteriol 180:998-1001 (1998)

References
  Andrianopoulos K et al. Identification of the fucose synthetase gene in the colanic acid gene cluster of Escherichia coli K-12. J Bacteriol 180:998-1001 (1998) PMID:9473059
